EC 3.4.15.6: cyanophycinase (BRENDA)
Reaction: [L-Asp(4-L-Arg)]n + H2O = [L-Asp(4-L-Arg)]n-1 + L-Asp(4-L-Arg)
Class: Hydrolases > Acting on peptide bonds (peptidases) > Peptidyl-dipeptidases
Synonyms: CGPase, CphB, CphB1, CphB2, CphB3, CphB5, CphB6, CphE, CphEal, CphI, CphJ, cyanophycin granule polypeptidase, cyanophycinase, extracellular CGPase
MetaCyc pathways: cyanophycin metabolism

Protein:
- Acinetobacter baylyi, Caulobacter vibrioides, Caulobacter vibrioides CB15, Chloroflexus aurantiacus, Chloroflexus aurantiacus J-10-fl, Clostridium beijerinckii, Clostridium beijerinckii NCIMB 8052, Clostridium tetani, Clostridium tetani E88, Colwellia psychrerythraea, Crocosphaera watsonii, Crocosphaera watsonii WH 8501, Cupriavidus necator, Cupriavidus necator H16 / ATCC 23440 / NCIB 10442 / S-10-1, Desulfitobacterium hafniense, Desulfitobacterium hafniense DCB-2, Gemmata obscuriglobus, Janibacter sp., Mycobacterium marinum, Polaromonas sp., Rubrivivax gelatinosus, Rubrivivax gelatinosus PM1, Syntrophomonas wolfei, Syntrophomonas wolfei Goettingen, Thermosynechococcus vestitus, Trichodesmium erythraeum, Pseudomonas alcaligenes, Pseudomonas alcaligenes DIP1, Nostoc sp., Nostoc sp. PCC 7120 [Fueser 2007, Sallam 2009, Burnat 2014]
- Francisella tularensis tularensis, strain Schu 4; Francisella tularensis [Fueser 2007]
- strain ATCC 27405; Acetivibrio thermocellus [Fueser 2007]
- strain ATCC 33223; Thermoanaerobacter ethanolicus [Fueser 2007]
- strain DSM3043; Chromohalobacter salexigens, Chromohalobacter salexigens DSM 3043 [Fueser 2007]
- strain PCC 7120; Nostoc sp. [Fueser 2007]
- strain PCC 73102; Nostoc punctiforme [Fueser 2007]
- strain PCC 7421; Gloeobacter violaceus [Fueser 2007]
- strain a; Clostridium botulinum [Fueser 2007]
- strains 13, SM101, and ATCC13124; Clostridium perfringens [Fueser 2007]
- strains PCC 7002 and PCC 6803; Synechococcus sp. [Fueser 2007]
- cphB (O86108) (strain ATCC 29413); Trichormus variabilis [Fueser 2007]
- cphB (P0C8P3); Thermosynechococcus vestitus [Ponndorf 2017a, Ponndorf 2017b]
- cphB (P73832); Synechocystis sp. PCC 6803 [Law 2009]
- cphB (P73832) (strain PCC 6803); Synechocystis sp. [Richter 1999]
- cphE (G8HR04); Pseudomonas alcaligenes, Pseudomonas alcaligenes DIP1 [Frommeyer 2014, Nausch 2017, Ponndorf 2017b]
- cphE (Q8KQN8); Pseudomonas anguilliseptica, Pseudomonas anguilliseptica BI [Obst 2002, Fueser 2007]
- Q0SQW9; Clostridium perfringens, Clostridium perfringens SM101 [Liu 2016]
- TTE2786 (Q8R6L6); Caldanaerobacter subterraneus subsp. tengcongensis [Fueser 2007]

Natural substrates and products:
- [L-Asp(4-Arg)]n + H2O -> [L-Asp(4-Arg)]n-1 + [L-Asp(4-Arg)]; Synechocystis sp., Pseudomonas anguilliseptica, Pseudomonas anguilliseptica BI, Pseudomonas alcaligenes, Pseudomonas alcaligenes DIP1, Synechocystis sp. PCC 6803 [Richter 1999, Obst 2002, Sallam 2009, Law 2009]

Substrates and products:
- [L-Asp(4-Arg)]n + H2O -> [L-Asp(4-Arg)]n-1 + [L-Asp(4-Arg)] (2 g/l citrate, pH 6.5, and 37°C are ideal parameters for cyanophycinase production); Pseudomonas alcaligenes, Pseudomonas alcaligenes DIP1 [Sallam 2009]
- [L-Asp(4-L-Arg)]n + H2O -> [L-Asp(4-L-Arg)]n-1 + [L-Asp(4-L-Arg)] (also called cyanophycin grana polypeptide (CPG), is a large copolymer of aspartate and arginine); Rubrivivax gelatinosus, Cupriavidus necator, Synechococcus sp., Clostridium tetani, Caulobacter vibrioides, Clostridium perfringens, Clostridium beijerinckii, Nostoc sp., Clostridium botulinum, Chloroflexus aurantiacus, Francisella tularensis, Thermoanaerobacter ethanolicus, Acetivibrio thermocellus, Syntrophomonas wolfei, Desulfitobacterium hafniense, Nostoc punctiforme, Mycobacterium marinum, Gloeobacter violaceus, Thermosynechococcus vestitus, Trichodesmium erythraeum, Pseudomonas anguilliseptica, Colwellia psychrerythraea, Acinetobacter baylyi, Crocosphaera watsonii, Gemmata obscuriglobus, Janibacter sp., Trichormus variabilis, Polaromonas sp., Caldanaerobacter subterraneus subsp. tengcongensis, Chromohalobacter salexigens, Chromohalobacter salexigens DSM 3043, Clostridium beijerinckii NCIMB 8052, Clostridium tetani E88, Syntrophomonas wolfei Goettingen, Chloroflexus aurantiacus J-10-fl, Pseudomonas anguilliseptica BI, Caulobacter vibrioides CB15, Crocosphaera watsonii WH 8501, Desulfitobacterium hafniense DCB-2, Cupriavidus necator H16 / ATCC 23440 / NCIB 10442 / S-10-1, Rubrivivax gelatinosus PM1 [Fueser 2007]
- modified soluble cyanobacterial granule polypeptide + H2O -> beta-aspartate-arginine + beta-aspartate-homoarginine + ? (in vitro guanidination of lysine side chains of soluble cyanobacterial granule polypeptide with o-methylisourea yields the nonproteinogenic amino acid homoarginine. The modified soluble cyanobacterial granule polypeptide consists of 51 mol% aspartate, 14 mol% arginine, and 35 mol% homoarginine. The modified cyanobacterial granule polypeptide can be digested in vitro using cyanophycinase, yielding a new dipeptide consisting of aspartate and homoarginine); Pseudomonas alcaligenes, Pseudomonas alcaligenes DIP1 [Frommeyer 2014]

Inhibitors (-):
- no inhibition by EDTA; no inhibition by leupeptin; Pseudomonas alcaligenes [Sallam 2009]
- not inhibitory: pepstatin, diazoacetyl-DL-nor-leucine-methyl ester, aprotinin; Synechocystis sp. [Richter 1999]
- 3,4-dichloro-isocoumarin (78% inhibition at 1 mM, 56% inhibition at 0.1 mM); Synechocystis sp. [Richter 1999]
- 4-(2-aminoethyl) benzenesulfonylfluoride (cyanophycinase is strongly inhibited); Pseudomonas alcaligenes [Sallam 2009]
- EDTA (49% inhibition at 60 nM, 46% inhibition at 30 nM); Pseudomonas anguilliseptica [Obst 2002]
- leupeptin (13% inhibition within the range 0.001 nM to 0.01 nM); Pseudomonas anguilliseptica [Obst 2002]
- N-bromo-succinimide (100% inhibition at 5 nM, 99% inhibition at 1 nM); Pseudomonas anguilliseptica [Obst 2002]
- N-bromosuccinimide (total inhibition); Pseudomonas alcaligenes [Sallam 2009]
- pefabloc (i.e. 4-[2-aminoethyl]benzenesulfonyl fluoride, 79% inhibition at 20 mM, 23% inhibition at 8 mM); Synechocystis sp. [Richter 1999]
- pefabloc (i.e. 4-[2-aminoethyl]benzenesulfonyl fluoride, 92% inhibition at 80 nM, 13.6% inhibition at 8 nM); Pseudomonas anguilliseptica [Obst 2002]
- phenylmethanesulfonyl fluoride (45% inhibition at 10 mM, 8% inhibition at 1 mM); Synechocystis sp. [Richter 1999]
- phenylmethylsulfonyl fluoride (63% inhibition at 10 nM, 28% inhibition at 1 nM); Pseudomonas anguilliseptica [Obst 2002]
- phenylmethylsulfonyl fluoride (cyanophycinase is strongly inhibited); Pseudomonas alcaligenes [Sallam 2009]

KM:
- 0.0022 mM for [L-Asp(4-Arg)]n (30°C in 50 mM N-[2-hydroxy-1,1-bis(hydroxymethyl) ethyl]glycine, pH 8.0); Synechocystis sp. PCC 6803 [Law 2009]

kcat:
- 16.5 s-1 for [L-Asp(4-Arg)]n (30°C in 50 mM N-[2-hydroxy-1,1-bis(hydroxymethyl) ethyl]glycine, pH 8.0, maximum at pH 9.0); Synechocystis sp. PCC 6803 [Law 2009]

kcat/KM:
- 7500 mM-1 s-1 for [L-Asp(4-Arg)]n (30°C in 50 mM N-[2-hydroxy-1,1-bis(hydroxymethyl) ethyl]glycine, maximum at pH 8.0); Synechocystis sp. PCC 6803 [Law 2009]

Function:
- physiological function (compartmentalized degradation of cyanophycin, with the first step, catalyzed by cyanophycinase, taking place in the heterocysts and the second step, catalyzed by a dipeptidase, taking place mainly in the vegetative cells); Nostoc sp. [Burnat 2014]
- physiological function (targeted expression in the cytosol, ER, and apoplasm of Nicotiana benthamiana. Translocation to the chloroplast is not successful. CphE accumulates in high amounts in the cytosol, moderate levels are present in the ER, and the enzyme is nearly undetectable in the apoplasm. The production in the ER leads to an increased number and size of necroses compared with cytosolic expression. Enzyme shows high and robust enzyme activity, even moderate CphE concentrations are sufficient to degrade cyanophycin granule polypeptide in plant extracts); Pseudomonas alcaligenes [Nausch 2017]

Expression:
- a synthetic cphB-gusA fusion protein is expressed during the end of log phase/beginning of stationary phase; Clostridium perfringens [Liu 2016]

Localisation:
- extracellular; Pseudomonas anguilliseptica, Pseudomonas alcaligenes [Obst 2002, Sallam 2009, Frommeyer 2014, Nausch 2017]
- membrane (enzyme is detected only in germinated spore membranes); Clostridium perfringens [Liu 2016]

Source tissue:
- cyanophycinase is amplified from Synechocystis sp. PCC 6803 genomic DNA using iProof polymerase and is ligated into the BamHI and NdeI sites of pET-28a, plasmids are transformed into Rosetta cells; Synechocystis sp. PCC 6803 [Law 2009]
- culture filtrate; Pseudomonas alcaligenes [Sallam 2009]
- culture supernatant (cells grown in medium containing cyanophycin granules); Pseudomonas anguilliseptica [Obst 2002]
- endospore (enzyme is detected only in germinated spore membranes); Clostridium perfringens [Liu 2016]
- heterocyst (compartmentalized degradation of cyanophycin, with the first step, catalyzed by cyanophycinase, taking place in the heterocysts and the second step, catalyzed by a dipeptidase, taking place mainly in the vegetative cells); Nostoc sp. [Burnat 2014]

Variants:
- Gly101, Asp172, Gly173, Arg178, Arg180 and Arg183 form a conserved pocket adjacent to the catalytic Ser132, these are functionally critical residues. The cyanophycinase active site contains three absolutely conserved Arg residues (Arg178, Arg180 and Arg183), which line up along one side of the pocket; Synechocystis sp. PCC 6803 [Law 2009]
- coexpression of cyanophycin and CGPase in the same plant without substrate degradation in planta by transient expression of CGPase CphB either in the plastid or cytosol, or the Pseudomonas alcaligenes CGPase CphE in the cytosol of CGP-producing Nicotiana tabacum plants. No cyanophycin degradation appears prior to cell homogenization independent of the CGPase produced. In crude plant extracts, only cytosolic CphE leads to a fast degradation of cyanophycin. CphE also shows higher stability and in vitro activity compared to both CphB variants; Pseudomonas alcaligenes, Thermosynechococcus vestitus [Ponndorf 2017b]
- optimized transient expression in Nicotiana benthamiana plants to produce high amounts of active CGPase. Protein stability is increased by the translational fusion of CGPase to the green fluorescent protein or to the transit peptide of the small subunit of RuBisCO for peptide production in the chloroplasts; Thermosynechococcus vestitus [Ponndorf 2017a]
- N100A (site-directed mutagenesis, 40% activity of the wild-type, measured with 75 microg/ml of [L-Asp(4-Arg)]n in phosphate buffer at pH 8.3 and 30°C); Synechocystis sp. PCC 6803 [Law 2009]
- N158A (site-directed mutagenesis, 41% activity of the wild-type, measured with 75 microg/ml of [L-Asp(4-Arg)]n in phosphate buffer at pH 8.3 and 30°C); Synechocystis sp. PCC 6803 [Law 2009]
- N172A (site-directed mutagenesis, 0.02% activity of the wild-type, measured with 75 microg/ml of [L-Asp(4-Arg)]n in phosphate buffer at pH 8.3 and 30°C); Synechocystis sp. PCC 6803 [Law 2009]
- N17A (site-directed mutagenesis, 60% activity of the wild-type, measured with 75 microg/ml of [L-Asp(4-Arg)]n in phosphate buffer at pH 8.3 and 30°C); Synechocystis sp. PCC 6803 [Law 2009]
- N202A (site-directed mutagenesis, 8% activity of the wild-type, measured with 75 microg/ml of [L-Asp(4-Arg)]n in phosphate buffer at pH 8.3 and 30°C); Synechocystis sp. PCC 6803 [Law 2009]
- Q101A (site-directed mutagenesis, 0.02% activity of the wild-type, measured with 75 microg/ml of [L-Asp(4-Arg)]n in phosphate buffer at pH 8.3 and 30°C); Synechocystis sp. PCC 6803 [Law 2009]
- Q173A (site-directed mutagenesis, 0.5% activity of the wild-type, measured with 75 microg/ml of [L-Asp(4-Arg)]n in phosphate buffer at pH 8.3 and 30°C); Synechocystis sp. PCC 6803 [Law 2009]
- R178A (site-directed mutagenesis, 1% activity of the wild-type, measured with 75 microg/ml of [L-Asp(4-Arg)]n in phosphate buffer at pH 8.3 and 30°C); Synechocystis sp. PCC 6803 [Law 2009]
- R180A (site-directed mutagenesis, 0.01% activity of the wild-type, measured with 75 microg/ml of [L-Asp(4-Arg)]n in phosphate buffer at pH 8.3 and 30°C); Synechocystis sp. PCC 6803 [Law 2009]
- R183a (site-directed mutagenesis, 0.01% activity of the wild-type, measured with 75 microg/ml of [L-Asp(4-Arg)]n in phosphate buffer at pH 8.3 and 30°C); Synechocystis sp. PCC 6803 [Law 2009]
- S132A (site-directed mutagenesis, 0.002% activity of the wild-type, measured with 75 microg/ml of [L-Asp(4-Arg)]n in phosphate buffer at pH 8.3 and 30°C); Synechocystis sp. PCC 6803 [Law 2009]

Subunits:
- dimer (2 * 29700, SDS-PAGE); Synechocystis sp. PCC 6803 [Law 2009]
- monomer (1 * 27000, SDS-PAGE); Synechocystis sp. [Richter 1999]

Molecular weight:
- 27000 Da (1 * 27000, SDS-PAGE); Synechocystis sp. [Richter 1999]
- 28000 Da (gel filtration); Synechocystis sp. [Richter 1999]
- 29700 Da (2 * 29700, SDS-PAGE); Synechocystis sp. PCC 6803 [Law 2009]
- 43000 Da (monomer, SDS-PAGE); Pseudomonas anguilliseptica [Obst 2002]
- 45000 Da (SDS-PAGE); Pseudomonas alcaligenes [Sallam 2009]
- 56400 Da (gel filtration); Synechocystis sp. PCC 6803 [Law 2009]

pH optimum:
- 7.5 (broad pH maximum between pH 7 and pH 8, peaking at pH 7.5); Synechocystis sp. [Richter 1999]
- 8.5; Pseudomonas alcaligenes [Sallam 2009]

pH range:
- 5-9 (20 min, 30°C); Pseudomonas alcaligenes [Sallam 2009]
- 6 (30% of maximal activity); Synechocystis sp. [Richter 1999]

Temperature optimum:
- 35 °C; Synechocystis sp. [Richter 1999]
- 50 °C; Pseudomonas alcaligenes [Sallam 2009]

Temperature range:
- 10-80 °C (20 min, sodium phosphate buffer pH 7.0); Pseudomonas alcaligenes [Sallam 2009]

pI:
- 5.92 (calculated from the sequence); Pseudomonas anguilliseptica [Obst 2002]
- 6.51 (calculated from sequence); Synechocystis sp. [Richter 1999]

Thermal stability:
- maximum degradation activity at 50°C and complete inactivation at 68°C; Pseudomonas alcaligenes [Sallam 2009]

Crystal structure:
- 12 mg/ml protein, 1.6 M ammonium sulfate, 0.1 M MES, 12% v/v dioxane, pH 6.6, vapor diffusion, sitting drop, temperature 293 K, space group C2221, resolution 1.5 A, the native crystal is grown in the presence of 5 mM cyanophycinase product, but no electron density for the product is interpretable in the final map; Synechocystis sp. PCC 6803 [Law 2009]

Cloning:
- expression in Escherichia coli; Synechocystis sp. PCC 6803 [Law 2009]
- expression in Escherichia coli DH5alpha; Synechocystis sp. [Richter 1999]
- expression in Escherichia coli XL1-Blue; Pseudomonas anguilliseptica [Obst 2002]

Purification:
- centrifugation, proteins are concentrated and desalted using a cross-flow polyethersulfone cassette with a cutoff point of 30 kDa, a purification method for cyanophycinase is developed which depended on the strong affinity of the enzyme in the crude extract for its insoluble substrate cyanophycin; Pseudomonas alcaligenes [Sallam 2009]
- from culture supernatant of Pseudomonas anguilliseptica cells grown in medium containing cyanophycin granules, anion-exchange chromatography and L-arginine-agarose affinity chromatography. In case of heterologous expression in Escherichia coli the enzyme was not secreted and thus, isolation was done from the cell lysate; Pseudomonas anguilliseptica [Obst 2002]
- several steps; Synechocystis sp. PCC 6803 [Law 2009]

Renaturation:
- in-gel renaturation method; Pseudomonas anguilliseptica [Obst 2002]

Application:
- food industry (the production of beta-dipeptides from cyanophycin by cyanophycinase is economically important, because di- and tripeptides are more efficiently utilized than intact proteins or free amino acids, have a greater nutritional value, and are better absorbed); Pseudomonas alcaligenes [Sallam 2009]
- nutrition (Nicotiana benthamiana-expressed cyanophycin fed in combination with Nicotiana benthamiana-expressed CGPase is hydrolysed in the intestine of mice, and high levels of beta-Asp-Arg dipeptides are found in plasma. However, there is no increase in Asp and Arg or its metabolite ornithine in plasma. Intestinal degradation of cyanophycin by CGPase leads to low intestinal cyanophycin content 4 h after consumption, but after ingestion of cyanophycin alone, high cyanophycin concentrations remain in the large intestine); Thermosynechococcus vestitus [Ponndorf 2017a]

Names used:
- CGPase; Pseudomonas anguilliseptica, Rubrivivax gelatinosus, Cupriavidus necator, Synechococcus sp., Clostridium tetani, Caulobacter vibrioides, Clostridium perfringens, Clostridium beijerinckii, Nostoc sp., Clostridium botulinum, Chloroflexus aurantiacus, Francisella tularensis, Thermoanaerobacter ethanolicus, Acetivibrio thermocellus, Syntrophomonas wolfei, Desulfitobacterium hafniense, Nostoc punctiforme, Mycobacterium marinum, Gloeobacter violaceus, Thermosynechococcus vestitus, Trichodesmium erythraeum, Colwellia psychrerythraea, Acinetobacter baylyi, Crocosphaera watsonii, Gemmata obscuriglobus, Janibacter sp., Trichormus variabilis, Polaromonas sp., Caldanaerobacter subterraneus subsp. tengcongensis, Chromohalobacter salexigens, Pseudomonas alcaligenes [Obst 2002, Fueser 2007, Sallam 2009, Nausch 2017]
- CphB; Synechocystis sp., Clostridium perfringens, Thermosynechococcus vestitus [Richter 1999, Liu 2016, Ponndorf 2017a]
- CphB1; Synechococcus sp., Gloeobacter violaceus, Thermosynechococcus vestitus, Trichodesmium erythraeum, Crocosphaera watsonii [Fueser 2007]
- CphB2; Nostoc sp., Nostoc punctiforme [Fueser 2007]
- CphB3; Cupriavidus necator, Trichormus variabilis, Polaromonas sp. [Fueser 2007]
- CphB5; Francisella tularensis, Colwellia psychrerythraea [Fueser 2007]
- CphB6; Clostridium tetani, Clostridium perfringens, Clostridium beijerinckii, Clostridium botulinum, Thermoanaerobacter ethanolicus, Acetivibrio thermocellus, Syntrophomonas wolfei, Desulfitobacterium hafniense, Caldanaerobacter subterraneus subsp. tengcongensis [Fueser 2007]
- CphE; Pseudomonas anguilliseptica, Pseudomonas alcaligenes [Obst 2002, Fueser 2007, Nausch 2017]
- CphEal; Pseudomonas alcaligenes [Sallam 2009]
- CphI; Mycobacterium marinum, Acinetobacter baylyi, Trichormus variabilis [Fueser 2007]
- CphJ; Gemmata obscuriglobus [Fueser 2007]
- cyanophycin granule polypeptidase; Pseudomonas anguilliseptica [Obst 2002]
- cyanophycinase; Synechocystis sp., Pseudomonas anguilliseptica, Pseudomonas alcaligenes, Synechocystis sp. PCC 6803 [Richter 1999, Obst 2002, Sallam 2009, Law 2009]
- extracellular CGPase; Pseudomonas anguilliseptica [Obst 2002]

References:
[Richter 1999] Richter, R.; Hejazi, M.; Kraft, R.; Ziegler, K.; Lockau, W. Cyanophycinase, a peptidase degrading the cyanobacterial reserve material multi-L-arginyl-poly-aspartic acid (cyanophycin). Molecular cloning of the gene of Synechocystis sp. PCC 6803, expression in Escherichia coli, and biochemical characterization of the purified enzyme (1999), Eur. J. Biochem., 263, 163-169.
[Obst 2002] Obst, M.; Oppermann-Sanio, F.B.; Luftmann, H.; Steinbüchel, A. Isolation of cyanophycin-degrading bacteria, cloning and characterization of an extracellular cyanophycinase gene (cphE) from Pseudomonas anguilliseptica strain BI (2002), J. Biol. Chem., 277, 25096-25105.
[Fueser 2007] Fueser, G.; Steinbuechel, A. Analysis of genome sequences for genes of cyanophycin metabolism: identifying putative cyanophycin metabolizing prokaryotes (2007), Macromol. Biosci., 7, 278-296.
[Sallam 2009] Sallam, A.; Kast, A.; Przybilla, S.; Meiswinkel, T.; Steinbüchel, A. Biotechnological process for production of beta-dipeptides from cyanophycin on a technical scale and its optimization (2009), Appl. Environ. Microbiol., 75, 29-38.
[Law 2009] Law, A.M.; Lai, S.W.; Tavares, J.; Kimber, M.S. The structural basis of beta-peptide-specific cleavage by the serine protease cyanophycinase (2009), J. Mol. Biol., 392, 393-404.
[Burnat 2014] Burnat, M.; Herrero, A.; Flores, E. Compartmentalized cyanophycin metabolism in the diazotrophic filaments of a heterocyst-forming cyanobacterium (2014), Proc. Natl. Acad. Sci. USA, 111, 3823-3828.
[Frommeyer 2014] Frommeyer, M.; Bergander, K.; Steinbuechel, A. Guanidination of soluble lysine-rich cyanophycin yields a homoarginine-containing polyamide (2014), Appl. Environ. Microbiol., 80, 2381-2389.
[Liu 2016] Liu, H.; Ray, W.K.; Helm, R.F.; Popham, D.L.; Melville, S.B. Analysis of the spore membrane proteome in Clostridium perfringens implicates cyanophycin in spore assembly (2016), J. Bacteriol., 198, 1773-1782 .
[Nausch 2017] Nausch, H.; Broer, I. Cyanophycinase CphE from P. alcaligenes produced in different compartments of N. benthamiana degrades high amounts of cyanophycin in plant extracts (2017), Appl. Microbiol. Biotechnol., 101, 2397-2413 .
[Ponndorf 2017a] Ponndorf, D.; Ehmke, S.; Walliser, B.; Thoss, K.; Unger, C.; Goers, S.; Das, G.; Metges, C.C.; Broer, I.; Nausch, H. Stable production of cyanophycinase in Nicotiana benthamiana and its functionality to hydrolyse cyanophycin in the murine intestine (2017), Plant Biotechnol. J., 15, 605-613 .
[Ponndorf 2017b] Ponndorf, D.; Broer, I.; Nausch, H. Expression of CphB- and CphE-type cyanophycinases in cyanophycin-producing tobacco and comparison of their ability to degrade cyanophycin in plant and plant extracts (2017), Transgenic Res., 26, 491-499 .